# very long-chain (R)-3-hydroxyacyl-CoA(4-)
Type: small molecule
Organism: Homo sapiens
Identifier: CHEBI:85440

Targets:
- very long-chain (R)-3-hydroxyacyl-CoA(4-) (small molecule) up-regulates the quantity of very long-chain 2,3-trans-enoyl CoA(4-) (small molecule) as its precursor. PMID 18554507